What Do Human Parasites Do with a Chloroplast Anyway?
What Do Human Parasites Do with a Chloroplast Anyway?. Sethu C. Nair, et al. PLoS Biol. 2011 Aug;9(8):e1001137. PMC3166169, F1

Schematic representation of the putative evolution of the apicoplast and its metabolism. The ancestor of apicomplexans arose from the endosymbiotic merger of a protist host and a single celled red alga. The host likely benefited from the symbiont's ability to photosynthesize. Initially there were two redundant isoprenoid synthesis pathways: a cytoplasmic pathway (likely using the mevalonate pathway as ciliates still do ) and a plastid DOXP pathway. Note that both pathways have multiple enzymatic steps and are shown highly simplified here. The cytoplasmic pathway was lost producing dependency. This forced maintenance of the apicoplast even after loss of photosynthesis (lower panel). High concentrations of exogenously supplied IPP can overcome this dependency and thus rescue clindamycin induced loss of the organelle (clindamycin specifically blocks apicoplast protein synthesis). Fos, fosmidomycin; N, nucleus; P, plastid; Statin, the active principle of the cholesterol-lowering drug Lipitor).

Automatic matches of the figure's words to Homo sapiens gene names (unchecked): DCLK1, ADGRL1, CLU, AKR1C4, GZMB, POLR3K, FOS, FOSB, FOSL1, FOSL2, INPP5E
